Transferred to 7.2.2.8
EC 3.6.3.54
Class: Hydrolases > Acting on acid anhydrides > Acting on acid anhydrides to catalyse transmembrane movement of substances

Comment:
- Transferred entry: Cu+-exporting ATPase. Now EC 7.2.2.8, Cu+-exporting ATPase

History:
- EC 3.6.3.54 created 2013, deleted 2018
